IKZF2: pathway-derived functional interactions
Reactome functional interaction network. Organism: Homo sapiens.

- IKZF2 is acted on by [expression control] BATF, EBF1, EP300, NFKB1, RAD21.